GMP biosynthesis in Prochlorococcus marinus subsp. pastoris (strain CCMP1986 / NIES-2087 / MED4)

Class: Purine metabolism

Sub-pathway: GMP from XMP (L-Gln route)
Step 1 of 1: GMP synthase [glutamine-hydrolyzing], gene guaA (PMM0037), UniProt Q7V3N7, EC 6.3.5.2
  XMP + L-glutamine + ATP + H2O = GMP + L-glutamate + AMP + diphosphate + 2 H(+) [RHEA:11680]
  Function: Catalyzes the synthesis of GMP from XMP.
  Evidence for the pathway: by sequence model
